MNXR129999: pyranose oxidase

Reaction: 2-Dehydro-D-glucose + compound 0045496 = D-glucose + Tetrafluoro-1,4-benzoquinone
Mass and charge balanced.
Compounds:
- 2-Dehydro-D-glucose (MNXM1104378; keggC:C02779), C6H10O6, charge 0, SMILES O=C1[C@H](O)O[C@H](CO)[C@@H](O)[C@@H]1O
- compound 0045496 (MNXM169218; envipathM:650babc9-9d68-4b73-9332-11972ca26f7b/compound/c4a0010b-985a-4a3e-8bef-cbbfb7bdf637), C6H2F4O2, charge 0, SMILES OC1=C(F)C(F)=C(O)C(F)=C1F
- D-glucose (MNXM1364061; chebi:4167), C6H12O6, charge 0, SMILES OC[C@H]1OC(O)[C@H](O)[C@@H](O)[C@@H]1O
- Tetrafluoro-1,4-benzoquinone (MNXM169217; sabiorkM:25764), C6F4O2, charge 0, SMILES O=C1C(F)=C(F)C(=O)C(F)=C1F
EC numbers: 1.1.3.10 (pyranose oxidase)

The same reaction in each source database:
- SABIO-RK 10742: D-Glucose + Tetrafluoro-1,4-benzoquinone = 2-Dehydro-D-glucose + Tetrafluorohydroquinone
